Left side:
- 4alpha-carboxyzymosterol [4α-carboxyzymosterol(1−)]: CHEBI:143575; formula C28H43O3, charge -1; SMILES CC(C)=CCC[C@@H](C)[C@H]1CC[C@H]2C3=C(CC[C@]12C)[C@@]1(C)CC[C@H](O)[C@@H](C(=O)[O-])[C@@H]1CC3
- NADP(+) [NADP(3−)]: CHEBI:58349; formula C21H25N7O17P3, charge -3; SMILES NC(=O)c1ccc[n+]([C@@H]2O[C@H](COP(=O)([O-])OP(=O)([O-])OC[C@H]3O[C@@H](n4cnc5c(N)ncnc54)[C@H](OP(=O)([O-])[O-])[C@@H]3O)[C@@H](O)[C@H]2O)c1
Right side:
- zymosterone: CHEBI:52386; formula C27H42O, charge 0; SMILES CC(C)=CCC[C@@H](C)[C@H]1CC[C@H]2C3=C(CC[C@]12C)[C@@]1(C)CCC(=O)C[C@@H]1CC3
- CO2 [carbon dioxide]: CHEBI:16526; formula CO2, charge 0; SMILES O=C=O
- NADPH [NADPH(4−)]: CHEBI:57783; formula C21H26N7O17P3, charge -4; SMILES NC(=O)C1=CN([C@@H]2O[C@H](COP(=O)([O-])OP(=O)([O-])OC[C@H]3O[C@@H](n4cnc5c(N)ncnc54)[C@H](OP(=O)([O-])[O-])[C@@H]3O)[C@@H](O)[C@H]2O)C=CC1
Reaction SMILES (left to right): [H][C@@]12CC[C@]([H])([C@H](C)CCC=C(C)C)[C@@]1(C)CCC1=C2CC[C@@]2([H])[C@H](C(=O)[O-])[C@@H](O)CC[C@]12C.NC(=O)C1=CC=C[N+]([C@@H]2O[C@H](COP(=O)([O-])OP(=O)([O-])OC[C@H]3O[C@@H](N4C=NC5=C4N=CN=C5N)[C@H](OP(=O)([O-])[O-])[C@@H]3O)[C@@H](O)[C@H]2O)=C1>>[H][C@@]12CCC3=C(CC[C@@]4(C)[C@@]3([H])CC[C@]4([H])[C@H](C)CCC=C(C)C)[C@@]1(C)CCC(=O)C2.O=C=O.NC(=O)C1=CN([C@@H]2O[C@H](COP(=O)([O-])OP(=O)([O-])OC[C@H]3O[C@@H](N4C=NC5=C4N=CN=C5N)[C@H](OP(=O)([O-])[O-])[C@@H]3O)[C@@H](O)[C@H]2O)C=CC1
Status: approved, chemically balanced.

Enzymes curated in Swiss-Prot (4 proteins, 4 organisms):
- Mus musculus (Mouse): Nsdhl, Sterol-4-alpha-carboxylate 3-dehydrogenase, decarboxylating (Q9R1J0; physiological direction left-to-right; experimental; PMID:10369263, PMID:14567972)
- Bos taurus (Bovine): NSDHL, Sterol-4-alpha-carboxylate 3-dehydrogenase, decarboxylating (Q3ZBE9; physiological direction left-to-right; by similarity)
- Homo sapiens (Human): NSDHL, Sterol-4-alpha-carboxylate 3-dehydrogenase, decarboxylating (Q15738; physiological direction left-to-right; by similarity)
- Rattus norvegicus (Rat): Nsdhl, Sterol-4-alpha-carboxylate 3-dehydrogenase, decarboxylating (Q5PPL3; physiological direction left-to-right; by similarity)

Literature: PMID:23583456, PMID:16246076, PMID:10369263

These participants make up RHEA:33455: 4alpha-carboxyzymosterol + NADP(+) = zymosterone + CO2 + NADPH
